Pathway figure: Optogenetic switches
Paper: Synthetic Switches and Regulatory Circuits in Plants. Jennifer Andres, et al. Plant Physiol. 2019 Mar;179(3):862-884. PMC6393786, F2
Candidate Homo sapiens genes, from OCR of the figure and alias matching: SAMD9L, NES, RAN

Caption: Optogenetic switches. Molecular principles of light-induced signaling and optogenetic tools are illustrated. A, Natural red light-inducible signaling mediated by the plant photoreceptor phytochrome B (phyB) and optogenetic tools developed based on it. A1, The red/far-red light-perceiving photoreceptor phyB remains in its inactive Pr conformation in the dark. Upon absorption of a red light photon, the photoreceptor undergoes a conformational change, converting to its active Pfr conformation. The active form can interact with several transcription factors like the bHLH transcription factors of the PHYTOCHROME INTERACTING FACTOR (PIF) family. This interaction triggers light-signaling responses. In contrast, illumination with far-red light reconverts phyB to its inactive Pr form, abolishing the interaction with PIFs (). Several optogenetic approaches make use of the red light/far-red light switchable interaction of phyB and PIFs. A2, Selective activation of intracellular signaling pathways with light. Red light illumination induces the recruitment of the cytoplasmic fusion protein consisting of a PIF, C-terminally fused to the fluorescent protein YFP and the catalytic domain of the SOS protein (SOScat), to the membrane-bound, RFP-tagged phyB. When recruited to the membrane, SOScat is capable of activating the Ras-signaling cascade and inducing nuclear transport of BFP-Erk and subsequent Erk pathway signaling. (Adapted from .) A3, Construction of a phyB-PIF-based, red light-inducible split-transcription factor system. A truncated PIF6 was N-terminally fused to the tetracycline repressor (TetR), and the synthetic protein is bound to the tetracycline operator motif tetO of a synthetic reporter construct (as in ). In the absence of light or under far-red light illumination (740 nm), there is no expression from the minimal promoter, PCMVmin. Upon illumination with red light, phyB, C-terminally fused to the VP16 transactivation domain, interacts with the PIF. The spatial proximity of the transactivator recruits the transcriptional machinery to the minimal promoter. Only in this condition is the expression of the secreted human alkaline phosphatase (SEAP) reporter gene activated. (Adapted from .) An adaptation of this system was engineered in Arabidopsis and tobacco (Nicotiana tabacum) cells and the moss Physcomitrella patens (; ). A4, Reversible red light-inducible nuclear transport of phyB fusion proteins. phyB was C-terminally fused to the fluorescent protein mCherry and a nuclear export sequence (NES), while PIF3, containing an intrinsic nuclear localization sequence (NLS), was C-terminally fused to enhanced GFP (EGFP). Upon illumination with red light, the nucleocytoplasmic shuttling PIF induces nuclear transport of phyB, while far-red radiation reversed the translocation of the photoreceptor-mediated by the NES. (Adapted from .) B, Natural blue light-induced signal transduction mediated by the plant photoreceptor phototropin1 and the light-sensitive bacterial transcription factor EL222. A synthetic approach based on blue light-triggered conformational change of EL222 and the LOV2 domain for the dual-controlled optogenetic down-regulation of proteins in animal cells was used. B1, EL222 is a light-sensitive transcription factor from the gram-negative bacterium Erythrobacter litoralis. It contains a blue light-sensitive LOV domain and a helix-turn-helix (HTH)-DNA-binding domain. In the dark, the HTH domain is docked to the LOV core. Upon illumination with blue light, the interaction of LOV and the HTH domain is disrupted, enabling homodimerization of the protein via the HTH and subsequent binding to the C120-DNA motif (). B2, Schematic illustration of light-induced signal transduction via the blue light plant photoreceptor phototropin1. In the dark, the kinase domain is bound to the LOV domain, inhibiting its phosphorylation activity. Under blue light, the kinase domain is released, inducing protein phosphorylation and downstream signal transduction. (Adapted from .) B3, The dual optogenetic system for targeted degradation and repression of expression of a protein of interest (POI) consists of a synthetic reporter module comprising the PSV40 promoter, for constitutive expression of a POI fused to the B-LID () module, and the C1205-DNA-binding motif of the EL222 protein. EL222 is fused to the transrepressor KRAB. In the dark, the degron (peptide RRRG) is docked to the LOV domain of the B-LID, and KRAB-EL222 is not able to bind to the C120 motif on the reporter plasmid. In this case, the POI accumulates. Upon illumination with blue light, the degron is exposed, triggering proteasomal degradation of the POI-B-LID fusion protein. Simultaneously, KRAB-EL222 dimerizes binding to the C120 motif, repressing transcription of the POI-B-LID. (Adapted from .)
